Increase, Glucocorticoid receptor activation leads to Increase, Insulin resistance
Key event relationship 3738, AOP-Wiki
Upstream event: Increase, Glucocorticoid receptor activation
Downstream event: Increase, Insulin resistance

Part of:
- Increased 11β-Hydroxysteroid dehydrogenase type 1 activity leading to MASLD progression via insulin resistance-associated mitochondrial dysfunction (AOP 624)
- Increased 11β-Hydroxysteroid dehydrogenase type 1 activity leading to MASLD progression via insulin resistance-associated oxidative stress (AOP 625)
- Increased 11β-Hydroxysteroid dehydrogenase type 1 activity leading to MASLD progression via insulin resistance-associated endoplasmic reticulum stress (AOP 626)